Ortholog: Dof zinc finger protein DOF5.5
KEGG ortholog K16222
Symbol: CDF1

[Pathways]
* Circadian rhythm - plant (map04712)

[Genes in model organisms]
* Arabidopsis thaliana (thale cress): CDF1

[References]
* Imaizumi T et al. FKF1 F-box protein mediates cyclic degradation of a repressor of CONSTANS in Arabidopsis. Science 309:293-7 (2005) PMID:16002617
